RHEA:81575: 3-oxocapnine + NADPH + H(+) = capnine + NADP(+)

Left side:
- 3-oxocapnine [2-amino-3-oxo-15-methylhexadecane-1-sulfonate]: CHEBI:231947; formula C17H35NO4S, charge 0; SMILES CC(C)CCCCCCCCCCCC(=O)[C@@H]([NH3+])CS(=O)(=O)[O-]
- NADPH [NADPH(4−)]: CHEBI:57783; formula C21H26N7O17P3, charge -4; SMILES NC(=O)C1=CN([C@@H]2O[C@H](COP(=O)([O-])OP(=O)([O-])OC[C@H]3O[C@@H](n4cnc5c(N)ncnc54)[C@H](OP(=O)([O-])[O-])[C@@H]3O)[C@@H](O)[C@H]2O)C=CC1
- H(+) [hydron]: CHEBI:15378; formula H, charge 1; SMILES [H+]
Right side:
- capnine [2-amino-3-hydroxy-15-methylhexadecane-1-sulfonate]: CHEBI:231953; formula C17H37NO4S, charge 0; SMILES CC(C)CCCCCCCCCCCC(O)[C@@H]([NH3+])CS(=O)(=O)[O-]
- NADP(+) [NADP(3−)]: CHEBI:58349; formula C21H25N7O17P3, charge -3; SMILES NC(=O)c1ccc[n+]([C@@H]2O[C@H](COP(=O)([O-])OP(=O)([O-])OC[C@H]3O[C@@H](n4cnc5c(N)ncnc54)[C@H](OP(=O)([O-])[O-])[C@@H]3O)[C@@H](O)[C@H]2O)c1
Reaction SMILES (left to right): CC(C)CCCCCCCCCCCC(=O)[C@@H]([NH3+])CS(=O)(=O)[O-].NC(=O)C1=CN([C@@H]2O[C@H](COP(=O)([O-])OP(=O)([O-])OC[C@H]3O[C@@H](N4C=NC5=C4N=CN=C5N)[C@H](OP(=O)([O-])[O-])[C@@H]3O)[C@@H](O)[C@H]2O)C=CC1.[H+]>>CC(C)CCCCCCCCCCCC(O)[C@@H]([NH3+])CS(=O)(=O)[O-].NC(=O)C1=CC=C[N+]([C@@H]2O[C@H](COP(=O)([O-])OP(=O)([O-])OC[C@H]3O[C@@H](N4C=NC5=C4N=CN=C5N)[C@H](OP(=O)([O-])[O-])[C@@H]3O)[C@@H](O)[C@H]2O)=C1
Status: approved, chemically balanced.
Gene Ontology function: GO:0004090 carbonyl reductase (NADPH) activity
Specific form of: a secondary alcohol + NADP(+) = a ketone + NADPH + H(+) (RHEA:19257)

Enzymes curated in Swiss-Prot (1 proteins, 1 organisms):
- Ornithobacterium rhinotracheale: capC, NADPH-dependent 3-dehydrocapnine reductase (A0A3R5XUE6; physiological direction left-to-right; experimental; PMID:35414181)

Literature: PMID:35414181
